# RAP1-interacting factor 2
KEGG ortholog K11119
Symbol: RIF2

Genes in model organisms:
- Saccharomyces cerevisiae (budding yeast): RIF2
